aminomalonic acid
Rattus norvegicus, Comparative Toxicogenomics Database, MeSH C019249

Effects on cell and tissue processes:
- [Benzo(a)pyrene affects carboxylic acid metabolic process] which results in increased abundance of aminomalonic acid, in Lung (PMID 36736873)
- [Tetrachlorodibenzodioxin affects cellular metabolic process] which results in decreased secretion of aminomalonic acid, in Kidney Tubules, Proximal, Epithelial Cells (PMID 33387578)
